Pathway figure: Transcriptional regulation in antibiotic resistance pathway, related to
Paper: An atlas of the binding specificities of transcription factors in Pseudomonas aeruginosa directs prediction of novel regulators in virulence. Tingting Wang, et al. eLife. 2021;10:e61885. PMC8041468, SF2_8

Caption: The remaining network illustrates the regulatory relationship between TFs and their target genes in antibiotic resistance pathway. Circles indicate TF proteins, and squares indicate target genes. Red arrows show the binding sites located in the putative promoters of the target genes, establishing the regulatory relationship. To save space, ‘PA’ is removed in the names of all TFs and their target genes.
